Organism: Homo sapiens
Source: PhosphoSitePlus regulatory sites

Modified sites with a known effect (5):
- S123 phosphorylation: AEAGSPEsPESTEIT | function: molecular association, regulation; activity, inhibited | process: signaling pathway regulation | protein binding: IGF1 (induced); CK2B (induced) | note: regulates mTOR and AAR signaling | PMID 20143870; 32502935
- S126 phosphorylation: GSPESPEsTEITEEE | function: activity, induced; molecular association, regulation; activity, inhibited; phosphorylation | process: signaling pathway regulation | protein binding: IGF1 (induced); CK2B (induced) | note: regulates mTOR and AAR signaling; inhibits IGF-1RB autophosphorylation and activity; S126A and S144A mutants inhibit IGF1R autophosphorylation | PMID 18772238; 20143870; 23354097; 25957086; 32502935; 7683525
- S144 phosphorylation: NFHLMAPsEEDHSIL | function: activity, induced; molecular association, regulation; activity, inhibited; phosphorylation | process: signaling pathway regulation | protein binding: IGF1 (induced); CK2B (induced) | note: regulates mTOR and AAR signaling; inhibits IGF-1RB autophosphorylation and activity; S126A and S144A mutants inhibit IGF1R autophosphorylation | PMID 18772238; 19193607; 23354097; 25957086; 32502935
- S194 phosphorylation: LAKAQETsGEEISKF | domain Thyroglobulin_1 | function: activity, induced; molecular association, regulation; activity, inhibited; phosphorylation | process: signaling pathway regulation | protein binding: IGF1 (induced); CK2B (induced) | note: regulates mTOR and AAR signaling; inhibits IGF-1RB autophosphorylation and activity | PMID 18772238; 20143870; 25957086; 32502935
- S199 phosphorylation: ETSGEEIsKFYLPNC | domain Thyroglobulin_1 | function: molecular association, regulation; activity, inhibited | process: signaling pathway regulation | protein binding: CK2B (induced) | note: regulates mTOR and AAR signaling | PMID 32502935

Protein: IGFBP1 (insulin like growth factor binding protein 1)
Protein type: Secreted; Secreted, signal peptide
UniProt: P08833
